Pathway figure: Non-apoptotic TRAIL signaling
Paper: Targeted ovarian cancer treatment: the TRAILs of resistance. Nadzeya Goncharenko Khaider, et al. Am J Cancer Res. 2012;2(1):75-92. PMC3236573, Figure 2
Possible Homo sapiens genes, matched automatically to the figure's text: MAPK12, MAPK13, CFLAR, MAPK9, MAPK14, NFKB2, TNFRSF10B, MAPK10, MAPK11, KRR1, RELA, TNFRSF10A, REL, NFKB1, TRADD, TNFSF10, RELB, MAPK8, TRAF2, JUN, MCL1

Caption: Non-apoptotic TRAIL signaling. In cells that resistant to TRAIL-induced apoptosis, TRADD, TRAF2 and RIP1 bind to the receptor. This complex signals through NF-κB, p38 and JNK pathway resulting in the up-regulation of target genes involved in anti-apoptotic function and proliferation.
